Disc1 (MGI:MGI:2447658)
Organism: Mus musculus
Type: Gene Ontology causal activity model

Annotated activities:
- Disc1 has molecular adaptor activity [PMID 18983980]
- PR:000035602 acts causally upstream of or within intracellular protein localization [PMID 21471969]
- PR:000035654 acts causally upstream of or within positive regulation of canonical Wnt signaling pathway (occurs in brain) [PMID 21471969]
- Disc1 acts causally upstream of or within non-motile cilium assembly (occurs in fibroblast) [PMID 20531939]
- Disc1 acts causally upstream of or within intracellular protein localization (input Ccdc141) [PMID 20956536]
- Disc1 acts causally upstream of or within regulation of synaptic transmission, glutamatergic [GO_REF:0000008]
- Disc1 acts causally upstream of or within neuron migration (occurs in cerebral cortex) [PMID 18762586]
- Disc1 acts causally upstream of or within positive regulation of ubiquitin-dependent protein catabolic process [PMID 20880836]
- Disc1 acts causally upstream of or within mitochondrial calcium ion homeostasis (occurs in neuron) [PMID 20880836]
- Disc1 acts causally upstream of or within neuron migration (occurs in brain) [PMID 21471969]
- PR:000035602 has protein binding; input Bbs1; occurs in brain [PMID 21471969]
- PR:000035654 has protein binding; input Gsk3b; occurs in brain [PMID 21471969]
- Disc1 has protein binding; input Ccdc141 [PMID 20956536]
- Disc1 has protein binding [PMID 18983980]
Other statements:
- Disc1 (located in centrosome) [PMID 20956536]
- Disc1 (located in ciliary basal body (part of camera-type eye photoreceptor cell; part of retina)) [PMID 22031837]
- Disc1 (located in mitochondrion) [GO_REF:0000008]
- Disc1 (located in postsynaptic density) [PMID 18983980]
- Disc1 (located in synaptic vesicle) [PMID 18983980]
- PR:000035602 (located in centrosome (part of primary neuron (sensu Teleostei))) [PMID 21471969]